Organism: Homo sapiens

Receptors in cell-cell communication lists:
- BMPR 1A/1B/2: listed by Kirouac 2010

Ligand: bone morphogenetic protein 15 (BMP15)